# EXPH5
Organism: Homo sapiens
Identifier: Q8NEV8
Protein name: Exophilin-5

Regulation collected from pathway and interaction resources:
- AR (Androgen receptor) regulates transcription of EXPH5 [HTRIdb; PMID 20610535]
- Binding partners, no direction known: APC [SPIKE; PMID 20936779]; SMAD9 [HPRD, SPIKE; PMID 15231748]

Intercellular roles and location: intracellular